# STT3A, STT3A, subunit of the oligosaccharyltransferase complex (catalytic) (Homo sapiens)

Lipid-related gene in the LIPID MAPS Proteome Database (LMP003635). Gene ID 3703. UniProt P46977.

Synonyms: ITM1; STT3-A; TMC
Map Location: 11q23.3
EC Number: 2.4.99.18
Catalytic Activity: Dolichyl diphosphooligosaccharide + [protein]- L-asparagine = dolichyl diphosphate + a glycoprotein with the oligosaccharide chain attached by N-beta-D-glycosyl linkage to a protein L-asparagine.
Disease: Congenital disorder of glycosylation 1W (CDG1W) [MIM
Function: Catalytic subunit of the N-oligosaccharyl transferase (OST) complex which catalyzes the transfer of a high mannose oligosaccharide from a lipid-linked oligosaccharide donor to an asparagine residue within an Asn-X-Ser/Thr consensus motif in nascent polypeptide chains. N-glycosylation occurs cotranslationally and the complex associates with the Sec61 complex at the channel-forming translocon complex that mediates protein translocation across the endoplasmic reticulum (ER). SST3A seems to be involved in complex substrate specificity. STT3A is present in the majority of OST complexes and mediates cotranslational N-glycosylation of most sites on target proteins, while STT3B-containing complexes are required for efficient cotranslational glycosylation and mediate glycosylation of sites that have been skipped by STT3A.
Pathway: Protein modification; protein glycosylation.
Similarity: Belongs to the STT3 family.
Subcellular Location: Endoplasmic reticulum membrane; Multi-pass membrane protein.
Subunit: Component of the oligosaccharyltransferase (OST) complex (By similarity). OST seems to exist in different forms which contain at least RPN1, RPN2, OST48, DAD1, OSTC, KRTCAP2 and either STT3A or STT3B. OST can form stable complexes with the Sec61 complex or with both the Sec61 and TRAP complexes. Also identified as part of a complex which includes CANX, DERL1, DERL2, DDOST/OST48, RPN1, RPN2, SELK, VIMP, STT3A AND VCP. This contains known members of the OST complex and may be a form of this complex. {ECO
Tissue Specificity: Expressed at high levels in placenta, liver, muscle and pancreas, and at very low levels in brain, lung and kidney. Expressed in skin fibroblasts (at protein level).
KEGG pathways: N-Glycan biosynthesis; Protein processing in endoplasmic reticulum
GO function: dolichyl-diphosphooligosaccharide-protein glycotransferase activity (IMP)
GO process: cellular protein metabolic process (TAS); co-translational protein modification (IMP); post-translational protein modification (TAS); protein N-linked glycosylation via asparagine (IMP)
GO component: endoplasmic reticulum membrane (TAS); integral component of membrane (IEA); membrane (IDA); oligosaccharyltransferase complex (ISS)
Domains: Oligosaccharyl transferase, STT3 subunit